Volociximab (USAN)
KEGG drug D06319

## Properties
  Formula: C6434H9942N1706O2040S52
  Exact mass: 145409.2142
  Mol weight: 145499.47
  Type: Monoclonal antibody

## Efficacy
  Aging-related macular degeneration therapeutic agent, Antineoplastic, Angiogenesis inhibitor, Anti-alpha5beta1 integrin antibody

## Targets
  ITGA5/ITGB1

## Pathways of the targets
  Focal adhesion (hsa04510)
  ECM-receptor interaction (hsa04512)
  Regulation of actin cytoskeleton (hsa04810)

## Classification
  Target-based classification of drugs > Cell surface molecules and ligands > Cell adhesion molecules: other families > Integrins > ITGA5/ITGB1

## Comment
  Treatment of solid tumors and age-related macular degeneration

## Cross-references
  CAS: 558480-40-3
  PubChem: 47207976
